cisatracurium
Homo sapiens, Comparative Toxicogenomics Database, MeSH C101584

Cisatracurium results in decreased expression of protein:
- CDH2, CXCR4, TGFB1, TGFBR1, VIM (PMID 33617803)

Cisatracurium results in increased expression of protein:
- CDH1 (PMID 33617803)

Cisatracurium results in decreased expression of mRNA:
- CXCR4 (PMID 33617803)

Interactions in context:
- CXCR4 protein inhibits the reaction [cisatracurium results in increased expression of CDH1 protein] (PMID 33617803)
- TGFB1 protein inhibits the reaction [cisatracurium results in increased expression of CDH1 protein] (PMID 33617803)
- CXCR4 protein inhibits the reaction [cisatracurium results in decreased expression of CDH2 protein] (PMID 33617803)
- TGFB1 protein inhibits the reaction [cisatracurium results in decreased expression of CDH2 protein] (PMID 33617803)
- cisatracurium inhibits the reaction [Acetylcholine results in increased activity of [CHRNA3 protein binds to CHRNB2 protein]] (PMID 16931985)
- cisatracurium inhibits the reaction [Acetylcholine results in increased activity of [CHRNA3 protein binds to CHRNB4 protein]] (PMID 16931985)
- cisatracurium inhibits the reaction [Acetylcholine results in increased activity of [CHRNA4 protein binds to CHRNB2 protein]] (PMID 16931985)
- cisatracurium inhibits the reaction [Acetylcholine results in increased activity of CHRNA7 protein] (PMID 16931985)
- CXCR4 protein inhibits the reaction [cisatracurium results in decreased expression of VIM protein] (PMID 33617803)
- TGFB1 protein inhibits the reaction [cisatracurium results in decreased expression of CXCR4 protein] (PMID 33617803)
- TGFB1 protein inhibits the reaction [cisatracurium results in decreased expression of TGFBR1 protein] (PMID 33617803)
- TGFB1 protein inhibits the reaction [cisatracurium results in decreased expression of VIM protein] (PMID 33617803)

Effects on cell and tissue processes:
- cisatracurium results in decreased cell chemotaxis, in HCT116 Cells (PMID 33617803)
- cisatracurium results in decreased cell chemotaxis, in Colon, Cell Line, Tumor (PMID 33617803)
- CXCR4 protein inhibits the reaction [cisatracurium results in decreased cell chemotaxis], in HCT116 Cells (PMID 33617803)
- CXCR4 protein inhibits the reaction [cisatracurium results in decreased cell chemotaxis], in Colon, Cell Line, Tumor (PMID 33617803)
- TGFB1 protein inhibits the reaction [cisatracurium results in decreased cell chemotaxis], in HCT116 Cells (PMID 33617803)
- TGFB1 protein inhibits the reaction [cisatracurium results in decreased cell chemotaxis], in Colon, Cell Line, Tumor (PMID 33617803)
- cisatracurium results in decreased cellular metabolic process, in HCT116 Cells (PMID 33617803)
- cisatracurium results in decreased cellular metabolic process, in Colon, Cell Line, Tumor (PMID 33617803)
- CXCR4 protein inhibits the reaction [cisatracurium results in decreased cellular metabolic process], in HCT116 Cells (PMID 33617803)
- CXCR4 protein inhibits the reaction [cisatracurium results in decreased cellular metabolic process], in Colon, Cell Line, Tumor (PMID 33617803)
- TGFB1 protein inhibits the reaction [cisatracurium results in decreased cellular metabolic process], in HCT116 Cells (PMID 33617803)
- TGFB1 protein inhibits the reaction [cisatracurium results in decreased cellular metabolic process], in Colon, Cell Line, Tumor (PMID 33617803)
- cisatracurium results in increased leukocyte degranulation, in Skin, Mast Cells (PMID 11732517)
- cisatracurium results in decreased wound healing, spreading of cells, in HCT116 Cells (PMID 33617803)
- cisatracurium results in decreased wound healing, spreading of cells, in Colon, Cell Line, Tumor (PMID 33617803)
- CXCR4 protein inhibits the reaction [cisatracurium results in decreased wound healing, spreading of cells], in HCT116 Cells (PMID 33617803)
- CXCR4 protein inhibits the reaction [cisatracurium results in decreased wound healing, spreading of cells], in Colon, Cell Line, Tumor (PMID 33617803)
- TGFB1 protein inhibits the reaction [cisatracurium results in decreased wound healing, spreading of cells], in HCT116 Cells (PMID 33617803)
- TGFB1 protein inhibits the reaction [cisatracurium results in decreased wound healing, spreading of cells], in Colon, Cell Line, Tumor (PMID 33617803)
